probable acyl-CoA carboxylase subunit (PA0494)

Organism: Pseudomonas aeruginosa PAO1
Location: Cytoplasmic
General function: metabolic process
Specific function: ATP binding, metal ion binding, biotin carboxylase activity, catalytic activity, ligase activity

Gene Ontology:
Function: ATP binding; metal ion binding; biotin carboxylase activity; catalytic activity; ligase activity
Process: metabolic process